Reaction: Coenzyme A + dTDP-4-acetamido-4,6-dideoxy-D-glucose + 2-Oxoglutarate <-> L-Glutamate + Acetyl-CoA + dTDP-4-dehydro-6-deoxy-D-glucose (SABIO-RK)